Pathway figure: Proposed model for the control of Beta-catenin stability by RNF220/USP7
Paper: The Ubiquitin Ligase RNF220 Enhances Canonical Wnt Signaling through USP7-Mediated Deubiquitination of β-Catenin. Pengcheng Ma, et al. Mol Cell Biol. 2014 Dec;34(23):4355-4366. PMC4248747, FIG 8
Automatic matches of the figure's words to Homo sapiens gene names (unchecked): RNF220, USP7, CTNNB1, APC

Caption: Proposed model for the control of β-catenin stability by RNF220/USP7. In the absence of the Wnt ligand (left panel), both β-catenin and RNF220 are recruited to the Gsk3β/axin/APC destruction complex, phosphorylated, and degraded through the ubiquitin-proteasome pathway. Whether Gsk3β directly phosphorylates RNF220 remains to be determined, and the ubiquitin ligase for RNF220 in this process is unknown. In the presence of the Wnt ligand (right panel), the destruction complex dissociates, β-catenin and RNF220 are both stabilized, and RNF220 works with USP7 to deubiquitinate β-catenin, further increasing its protein level and signaling activity.
